EC 2.5.1.78: 6,7-dimethyl-8-ribityllumazine synthase (part 1 of 2)

Other names: lumazine synthase
Class: Transferases (EC 2.-.-.-) > Transferring alkyl or aryl groups, other than methyl groups (EC 2.5.-.-) > Transferring alkyl or aryl groups, other than methyl groups (EC 2.5.1.-)
Reaction catalysed:
- (2S)-2-hydroxy-3-oxobutyl phosphate + 5-amino-6-(D-ribitylamino)uracil = 6,7-dimethyl-8-(1-D-ribityl)lumazine + phosphate + 2 H2O + H(+)
Rhea reactions: (2S)-2-hydroxy-3-oxobutyl phosphate + 5-amino-6-(D-ribitylamino)uracil = 6,7-dimethyl-8-(1-D-ribityl)lumazine + phosphate + 2 H2O + H(+) (RHEA:26152)
Comments:
- Involved in riboflavin biosynthesis.
Pathways recorded on its proteins:
- Cofactor biosynthesis; riboflavin biosynthesis; riboflavin from 2-hydroxy-3-oxobutyl phosphate and 5-amino-6-(D-ribitylamino)uracil (616)

Swiss-Prot proteins (616 in 605 organisms):
- Acetivibrio thermocellus (strain ATCC 27405 / DSM 1237 / JCM 9322 / NBRC 103400 / NCIMB 10682 / NRRL B-4536 / VPI 7372) (Clostridium thermocellum): ribH (A3DBL9)
- Acidithiobacillus ferrooxidans (strain ATCC 23270 / DSM 14882 / CIP 104768 / NCIMB 8455) (Ferrobacillus ferrooxidans (strain ATCC 23270)): ribH (B7J444)
- Acidithiobacillus ferrooxidans (strain ATCC 53993 / BNL-5-31) (Leptospirillum ferrooxidans (ATCC 53993)): ribH (B5ELV8)
- Acidothermus cellulolyticus (strain ATCC 43068 / DSM 8971 / 11B): ribH (A0LUD3)
- Acidovorax ebreus (strain TPSY) (Diaphorobacter sp. (strain TPSY)): ribH (B9MBL6)
- Acidovorax sp. (strain JS42): ribH (A1W9I3)
- Acinetobacter baumannii (strain AB0057): ribH (B7I251)
- Acinetobacter baumannii (strain AB307-0294): ribH (B7GUW3)
- Acinetobacter baumannii (strain ACICU): ribH (B2I1Q0)
- Acinetobacter baumannii (strain ATCC 17978 / DSM 105126 / CIP 53.77 / LMG 1025 / NCDC KC755 / 5377): ribH (A3MA34)
- Acinetobacter baumannii (strain AYE): ribH (B0V9X5)
- Acinetobacter baumannii (strain SDF): ribH (B0VPU0)
- Acinetobacter baylyi (strain ATCC 33305 / BD413 / ADP1): ribH (Q6F6V3)
- Actinobacillus pleuropneumoniae (Haemophilus pleuropneumoniae): ribH (P50856)
- Actinobacillus pleuropneumoniae serotype 3 (strain JL03): ribH (B0BTN9)
- Actinobacillus pleuropneumoniae serotype 5b (strain L20): ribH (A3MZA3)
- Actinobacillus pleuropneumoniae serotype 7 (strain AP76): ribH (B3H0P9)
- Actinobacillus succinogenes (strain ATCC 55618 / DSM 22257 / CCUG 43843 / 130Z): ribH (A6VPE9)
- Aeropyrum pernix (strain ATCC 700893 / DSM 11879 / JCM 9820 / NBRC 100138 / K1): ribH (Q9YC88)
- Afipia carboxidovorans (strain ATCC 49405 / DSM 1227 / KCTC 32145 / OM5) (Oligotropha carboxidovorans): ribH (B6JGI3)
- Agathobacter rectalis (strain ATCC 33656 / DSM 3377 / JCM 17463 / KCTC 5835 / VPI 0990) (Eubacterium rectale): ribH (C4Z8N0)
- Agrobacterium fabrum (strain C58 / ATCC 33970) (Agrobacterium tumefaciens (strain C58)): ribH (Q8UG70)
- Albidiferax ferrireducens (strain ATCC BAA-621 / DSM 15236 / T118) (Rhodoferax ferrireducens): ribH (Q21V18)
- Aliarcobacter butzleri (strain RM4018) (Arcobacter butzleri): ribH (A8EVW3)
- Aliivibrio fischeri (Vibrio fischeri): ribH (Q8G9G4)
- Aliivibrio fischeri (strain ATCC 700601 / ES114) (Vibrio fischeri): ribH (Q5E6Z8)
- Aliivibrio fischeri (strain MJ11) (Vibrio fischeri): ribH (B5FBF8)
- Aliivibrio salmonicida (strain LFI1238) (Vibrio salmonicida (strain LFI1238)): ribH (B6EI99)
- Alkalilimnicola ehrlichii (strain ATCC BAA-1101 / DSM 17681 / MLHE-1): ribH (Q0ABQ4)
- Alkaliphilus metalliredigens (strain QYMF): ribH (A6TM20)
- Anaeromyxobacter dehalogenans (strain 2CP-C): ribH (Q2ILH7)
- Anaeromyxobacter dehalogenans (strain ATCC BAA-258 / DSM 21875 / 2CP-1): ribH (B8JEW4)
- Anaeromyxobacter sp. (strain Fw109-5): ribH (A7HDY3)
- Anaeromyxobacter sp. (strain K): ribH (B4UIM2)
- Anoxybacillus flavithermus (strain DSM 21510 / WK1): ribH (B7GKI1)
- Aquifex aeolicus (strain VF5): ribH (O66529)
- Aquifex pyrophilus: ribH (Q8GLK5)
- Arabidopsis thaliana (Mouse-ear cress): At2g44050 (O80575)
- Archaeoglobus fulgidus (strain ATCC 49558 / DSM 4304 / JCM 9628 / NBRC 100126 / VC-16): ribH (O28152)
- Aromatoleum aromaticum (strain DSM 19018 / LMG 30748 / EbN1) (Azoarcus sp. (strain EbN1)): ribH (Q5P3H3)
- Arthrobacter sp. (strain FB24): ribH (A0JVK2)
- Azoarcus olearius: ribH (A1K280)
- Azorhizobium caulinodans (strain ATCC 43989 / DSM 5975 / JCM 20966 / LMG 6465 / NBRC 14845 / NCIMB 13405 / ORS 571): ribH (A8I0J5)
- Azotobacter vinelandii (strain DJ / ATCC BAA-1303): ribH (C1DLH8)
- Bacillus amyloliquefaciens (Bacillus velezensis): ribH (Q44681)
- Bacillus anthracis: ribH (Q81MB5)
- Bacillus anthracis (strain A0248): ribH (C3P7P8)
- Bacillus anthracis (strain CDC 684 / NRRL 3495): ribH (C3LIX8)
- Bacillus cereus (strain 03BB102): ribH (C1EQY6)
- Bacillus cereus (strain AH187): ribH (B7HNM9)
- Bacillus cereus (strain AH820): ribH (B7JLW7)
- Bacillus cereus (strain ATCC 10987 / NRS 248): ribH (P61719)
- Bacillus cereus (strain ATCC 14579 / DSM 31 / CCUG 7414 / JCM 2152 / NBRC 15305 / NCIMB 9373 / NCTC 2599 / NRRL B-3711): ribH (Q818X5)
- Bacillus cereus (strain B4264): ribH (B7HAY5)
- Bacillus cereus (strain G9842): ribH (B7IWM6)
- Bacillus cereus (strain Q1): ribH (B9IWX5)
- Bacillus cereus (strain ZK / E33L): ribH (Q635G9)
- Bacillus licheniformis (strain ATCC 14580 / DSM 13 / JCM 2505 / CCUG 7422 / NBRC 12200 / NCIMB 9375 / NCTC 10341 / NRRL NRS-1264 / Gibson 46): ribH (Q65HW7)
- Bacillus mycoides (strain KBAB4) (Bacillus weihenstephanensis): ribH (A9VG51)
- Bacillus pumilus (strain SAFR-032): ribH (A8FER2)
- Bacillus subtilis (strain 168): ribH (P11998)
- Bacillus thuringiensis (strain Al Hakam): ribH (A0RIB4)
- Bacillus thuringiensis subsp. konkukian (strain 97-27): ribH (Q6HE53)
- Bacillus velezensis (strain DSM 23117 / BGSC 10A6 / LMG 26770 / FZB42) (Bacillus amyloliquefaciens subsp. plantarum): ribH (A7Z674)
- Bacteroides fragilis (strain YCH46): ribH (Q64XS0)
- Bacteroides thetaiotaomicron (strain ATCC 29148 / DSM 2079 / JCM 5827 / CCUG 10774 / NCTC 10582 / VPI-5482 / E50): ribH (Q89ZW8)
- Bartonella bacilliformis (strain ATCC 35685 / KC583 / Herrer 020/F12,63): ribH (A1USI4)
- Bartonella henselae (strain ATCC 49882 / DSM 28221 / CCUG 30454 / Houston 1) (Rochalimaea henselae): ribH (Q9REF4)
- Bartonella quintana (strain Toulouse) (Rochalimaea quintana): ribH (Q6G005)
- Bartonella tribocorum (strain DSM 28219 / CCUG 45778 / CIP 105476 / IBS 506): ribH (A9IVC0)
- Bdellovibrio bacteriovorus (strain ATCC 15356 / DSM 50701 / NCIMB 9529 / HD100): ribH (P61720)
- Beijerinckia indica subsp. indica (strain ATCC 9039 / DSM 1715 / NCIMB 8712): ribH (B2ICH3)
- Bifidobacterium longum subsp. infantis (strain ATCC 15697 / DSM 20088 / JCM 1222 / NCTC 11817 / S12): ribH (B7GN04)
- Blochmanniella floridana: ribH (Q7VRI2)
- Blochmanniella pennsylvanica (strain BPEN): ribH (Q494E6)
- Bordetella bronchiseptica (strain ATCC BAA-588 / NCTC 13252 / RB50) (Alcaligenes bronchisepticus): ribH (Q7WNT3)
- Bordetella parapertussis (strain 12822 / ATCC BAA-587 / NCTC 13253): ribH (Q7W143)
- Bordetella pertussis (strain Tohama I / ATCC BAA-589 / NCTC 13251): ribH (Q7VTN4)
- Bordetella petrii (strain ATCC BAA-461 / DSM 12804 / CCUG 43448 / CIP 107267 / Se-1111R): ribH (A9I6G5)
- Brachyspira hyodysenteriae (strain ATCC 49526 / WA1): ribH (C0QVI8)
- Bradyrhizobium diazoefficiens (strain JCM 10833 / BCRC 13528 / IAM 13628 / NBRC 14792 / USDA 110): ribH1 (Q89K80), ribH2 (Q89DI7)
- Brucella abortus (strain 2308): ribH1 (Q2YNC6), ribH2 (Q2YKV1)
- Brucella abortus biovar 1 (strain 9-941): ribH1 (Q57DY1), ribH2 (P61711)
- Brucella melitensis biotype 1 (strain ATCC 23456 / CCUG 17765 / NCTC 10094 / 16M): ribH1 (Q8YGH2), ribH2 (P61712)
- Brucella suis biovar 1 (strain 1330): ribH1 (Q8G1E8), ribH2 (P61713)
- Buchnera aphidicola subsp. Acyrthosiphon pisum (strain 5A): ribH (B8D9N6)
- Buchnera aphidicola subsp. Acyrthosiphon pisum (strain APS) (Acyrthosiphon pisum symbiotic bacterium): ribH (Q9ZNM0)
- Buchnera aphidicola subsp. Acyrthosiphon pisum (strain Tuc7): ribH (B8D7Y8)
- Buchnera aphidicola subsp. Baizongia pistaciae (strain Bp): ribH (Q89AB1)
- Buchnera aphidicola subsp. Schizaphis graminum (strain Sg): ribH (Q8K9A6)
- Burkholderia ambifaria (strain ATCC BAA-244 / DSM 16087 / CCUG 44356 / LMG 19182 / AMMD) (Burkholderia cepacia (strain AMMD)): ribH (Q0BHJ7)
- Burkholderia ambifaria (strain MC40-6): ribH (B1YUJ2)
- Burkholderia cenocepacia (strain ATCC BAA-245 / DSM 16553 / LMG 16656 / NCTC 13227 / J2315 / CF5610) (Burkholderia cepacia (strain J2315)): ribH (B4EBT8)
- Burkholderia cenocepacia (strain HI2424): ribH (A0K5D2)
- Burkholderia mallei (strain ATCC 23344): ribH (Q62HV4)
- Burkholderia mallei (strain NCTC 10229): ribH (A2S9D4)
- Burkholderia mallei (strain NCTC 10247): ribH (A3MMR3)
- Burkholderia mallei (strain SAVP1): ribH (A1V1K5)
- Burkholderia multivorans (strain ATCC 17616 / 249): ribH (A9AF24)
- Burkholderia orbicola (strain AU 1054): ribH (Q1BYB6)
- Burkholderia orbicola (strain MC0-3): ribH (B1JX76)
- Burkholderia pseudomallei (strain 1106a): ribH (A3NY88)
- Burkholderia pseudomallei (strain 668): ribH (A3NCF9)
- Burkholderia pseudomallei (strain K96243): ribH (Q63RP5)
- Burkholderia vietnamiensis (strain G4 / LMG 22486) (Burkholderia cepacia (strain R1808)): ribH (A4JC82)
- Caldicellulosiruptor bescii (strain ATCC BAA-1888 / DSM 6725 / KCTC 15123 / Z-1320) (Anaerocellum thermophilum): ribH (B9MPC6)
- Caldicellulosiruptor saccharolyticus (strain ATCC 43494 / DSM 8903 / Tp8T 6331): ribH (A4XHM5)
- Campylobacter concisus (strain 13826): ribH (A7ZBS6)
- Campylobacter curvus (strain 525.92): ribH (A7GWZ6)
- Campylobacter fetus subsp. fetus (strain 82-40): ribH (A0RQJ7)
- Campylobacter hominis (strain ATCC BAA-381 / DSM 21671 / CCUG 45161 / LMG 19568 / NCTC 13146 / CH001A): ribH (A7HZG0)
- Campylobacter jejuni (strain RM1221): ribH (Q5HW84)
- Campylobacter jejuni subsp. doylei (strain ATCC BAA-1458 / RM4099 / 269.97): ribH (A7H4Z4)
- Campylobacter jejuni subsp. jejuni serotype O:2 (strain ATCC 700819 / NCTC 11168): ribH (Q9PIB9)
- Campylobacter jejuni subsp. jejuni serotype O:23/36 (strain 81-176): ribH (A1VYA3)
- Campylobacter jejuni subsp. jejuni serotype O:6 (strain 81116 / NCTC 11828): ribH (A8FKH0)
- Campylobacter lari (strain RM2100 / D67 / ATCC BAA-1060): ribH (B9KFN9)
- Carboxydothermus hydrogenoformans (strain ATCC BAA-161 / DSM 6008 / Z-2901): ribH (Q3AC30)
- Caulobacter vibrioides (strain ATCC 19089 / CIP 103742 / CB 15) (Caulobacter crescentus): ribH1 (Q9A9S4), ribH2 (Q9A8J4)
- Chlamydia abortus (strain DSM 27085 / S26/3) (Chlamydophila abortus): ribH (Q5L4Z3)
- Chlamydia caviae (strain ATCC VR-813 / DSM 19441 / 03DC25 / GPIC) (Chlamydophila caviae): ribH (Q821P5)
- Chlamydia felis (strain Fe/C-56) (Chlamydophila felis): ribH (Q255Z6)
- Chlamydia muridarum (strain MoPn / Nigg): ribH (Q9PLJ4)
- Chlamydia pneumoniae (Chlamydophila pneumoniae): ribH (Q9Z733)
- Chlamydia trachomatis serovar A (strain ATCC VR-571B / DSM 19440 / HAR-13): ribH (Q3KKW2)
- Chlamydia trachomatis serovar D (strain ATCC VR-885 / DSM 19411 / UW-3/Cx): ribH (O84737)
- Chlamydia trachomatis serovar L2 (strain ATCC VR-902B / DSM 19102 / 434/Bu): ribH (B0B8V8)
- Chlamydia trachomatis serovar L2b (strain UCH-1/proctitis): ribH (B0BAI7)
- Chlorobaculum parvum (strain DSM 263 / NCIMB 8327) (Chlorobium vibrioforme subsp. thiosulfatophilum): ribH (B3QL67)
- Chlorobaculum tepidum (strain ATCC 49652 / DSM 12025 / NBRC 103806 / TLS) (Chlorobium tepidum): ribH (Q8KAW4)
- Chlorobium chlorochromatii (strain CaD3): ribH (Q3AUB5)
- Chlorobium limicola (strain DSM 245 / NBRC 103803 / 6330): ribH (B3EHV0)
- Chlorobium luteolum (strain DSM 273 / BCRC 81028 / 2530) (Pelodictyon luteolum): ribH (Q3B1F0)
- Chlorobium phaeobacteroides (strain BS1): ribH (B3EL33)
- Chlorobium phaeobacteroides (strain DSM 266 / SMG 266 / 2430): ribH (A1BJF9)
- Chlorobium phaeovibrioides (strain DSM 265 / 1930) (Prosthecochloris vibrioformis (strain DSM 265)): ribH (A4SGN3)
- Chloroflexus aurantiacus (strain ATCC 29364 / DSM 637 / Y-400-fl): ribH (B9LIH3)
- Chloroflexus aurantiacus (strain ATCC 29366 / DSM 635 / J-10-fl): ribH (A9WFR1)
- Chloroherpeton thalassium (strain ATCC 35110 / GB-78): ribH (B3QWR1)
- Christiangramia forsetii (strain DSM 17595 / CGMCC 1.15422 / KT0803) (Gramella forsetii): ribH (A0LZH6)
- Chromobacterium violaceum (strain ATCC 12472 / DSM 30191 / JCM 1249 / CCUG 213 / NBRC 12614 / NCIMB 9131 / NCTC 9757 / MK): ribH (Q7NVF3)
- Citrifermentans bemidjiense (strain ATCC BAA-1014 / DSM 16622 / JCM 12645 / Bem) (Geobacter bemidjiensis): ribH (B5E854)
- Citrobacter koseri (strain ATCC BAA-895 / CDC 4225-83 / SGSC4696): ribH (A8AK39)
- Clavibacter michiganensis subsp. michiganensis (strain NCPPB 382): ribH (A5CPK0)
- Clavibacter sepedonicus (Clavibacter michiganensis subsp. sepedonicus): ribH (B0RC64)
- Clostridium acetobutylicum (strain ATCC 824 / DSM 792 / JCM 1419 / IAM 19013 / LMG 5710 / NBRC 13948 / NRRL B-527 / VKM B-1787 / 2291 / W): ribH (Q97LG8)
- Clostridium beijerinckii (strain ATCC 51743 / NCIMB 8052) (Clostridium acetobutylicum): ribH (A6LSS9)
- Clostridium botulinum (strain 657 / Type Ba4): ribH (C3L2U0)
- Clostridium botulinum (strain ATCC 19397 / Type A): ribH (A7FXC4)
- Clostridium botulinum (strain Alaska E43 / Type E3): ribH (B2V4J4)
- Clostridium botulinum (strain Eklund 17B / Type B): ribH (B2TJ82)
- Clostridium botulinum (strain Hall / ATCC 3502 / NCTC 13319 / Type A): ribH (A5I5U9)
- Clostridium botulinum (strain Kyoto / Type A2): ribH (C1FV67)
- Clostridium botulinum (strain Langeland / NCTC 10281 / Type F): ribH (A7GH84)
- Clostridium botulinum (strain Loch Maree / Type A3): ribH (B1KZ46)
- Clostridium botulinum (strain Okra / Type B1): ribH (B1IL45)
- Clostridium kluyveri (strain ATCC 8527 / DSM 555 / NBRC 12016 / NCIMB 10680 / K1): ribH (A5MZ82)
- Clostridium kluyveri (strain NBRC 12016): ribH (B9E377)
- Clostridium novyi (strain NT): ribH (A0Q3H6)
- Clostridium perfringens (strain 13 / Type A): ribH (Q8XMW9)
- Clostridium perfringens (strain ATCC 13124 / DSM 756 / JCM 1290 / NCIMB 6125 / NCTC 8237 / Type A): ribH (Q0TTN7)
- Clostridium perfringens (strain SM101 / Type A): ribH (Q0SVI9)
- Clostridium tetani (strain Massachusetts / E88): ribH (Q897Q7)
- Colwellia psychrerythraea (strain 34H / ATCC BAA-681) (Vibrio psychroerythus): ribH (Q485J2)
- Corynebacterium ammoniagenes (Brevibacterium ammoniagenes): ribH (O24753)
- Corynebacterium aurimucosum (strain ATCC 700975 / DSM 44827 / CIP 107346 / CN-1) (Corynebacterium nigricans): ribH (C3PG33)
- Corynebacterium diphtheriae (strain ATCC 700971 / NCTC 13129 / Biotype gravis): ribH (P61721)
- Corynebacterium efficiens (strain DSM 44549 / YS-314 / AJ 12310 / JCM 11189 / NBRC 100395): ribH (Q8FT58)
- Corynebacterium glutamicum (strain ATCC 13032 / DSM 20300 / JCM 1318 / BCRC 11384 / CCUG 27702 / LMG 3730 / NBRC 12168 / NCIMB 10025 / NRRL B-2784 / 534): ribH (Q8NQ53)
- Corynebacterium glutamicum (strain R): ribH (A4QEG8)
- Corynebacterium jeikeium (strain K411): ribH (Q4JVI6)
- Corynebacterium kroppenstedtii (strain DSM 44385 / JCM 11950 / CIP 105744 / CCUG 35717): ribH (C4LIS3)
- Corynebacterium urealyticum (strain ATCC 43042 / DSM 7109): ribH (B1VDP6)
- Coxiella burnetii (strain CbuG_Q212) (Coxiella burnetii (strain Q212)): ribH (B6J134)
- Coxiella burnetii (strain CbuK_Q154) (Coxiella burnetii (strain Q154)): ribH (B6J943)
- Coxiella burnetii (strain Dugway 5J108-111): ribH (A9KC67)
- Coxiella burnetii (strain RSA 331 / Henzerling II): ribH (A9NCD4)
- Coxiella burnetii (strain RSA 493 / Nine Mile phase I): ribH (Q83DP8)
- Crocosphaera subtropica (strain ATCC 51142 / BH68) (Cyanothece sp. (strain ATCC 51142)): ribH (B1WW99)
- Cronobacter sakazakii (strain ATCC BAA-894) (Enterobacter sakazakii): ribH (A7MFG5)
- Cupriavidus metallidurans (strain ATCC 43123 / DSM 2839 / NBRC 102507 / CH34) (Ralstonia metallidurans): ribH (Q1LJV9)
- Cupriavidus necator (strain ATCC 17699 / DSM 428 / KCTC 22496 / NCIMB 10442 / H16 / Stanier 337) (Ralstonia eutropha): ribH (Q0K7T9)
- Cupriavidus pinatubonensis (strain JMP 134 / LMG 1197) (Cupriavidus necator (strain JMP 134)): ribH (Q474N4)
- Cutibacterium acnes (strain DSM 16379 / KPA171202) (Propionibacterium acnes): ribH (Q6A6Y6)
- Cytophaga hutchinsonii (strain ATCC 33406 / DSM 1761 / CIP 103989 / NBRC 15051 / NCIMB 9469 / D465): ribH (Q11NR0)
- Dehalococcoides mccartyi (strain ATCC BAA-2100 / JCM 16839 / KCTC 5957 / BAV1): ribH (A5FQE3)
- Dehalococcoides mccartyi (strain ATCC BAA-2266 / KCTC 15142 / 195) (Dehalococcoides ethenogenes (strain 195)): ribH (Q3Z799)
- Dehalococcoides mccartyi (strain CBDB1): ribH (Q3ZY85)
- Deinococcus deserti (strain DSM 17065 / CIP 109153 / LMG 22923 / VCD115): ribH (C1CYL1)
- Deinococcus geothermalis (strain DSM 11300 / CIP 105573 / AG-3a): ribH (Q1J1M8)
- Deinococcus radiodurans (strain ATCC 13939 / DSM 20539 / JCM 16871 / CCUG 27074 / LMG 4051 / NBRC 15346 / NCIMB 9279 / VKM B-1422 / R1): ribH (Q9RXZ8)
- Desulfatibacillum aliphaticivorans: ribH (B8FJ77)
- Desulfitobacterium hafniense (strain DSM 10664 / DCB-2): ribH (B8FXB6)
- Desulfitobacterium hafniense (strain Y51): ribH (Q24WY8)
- Desulforamulus reducens (strain ATCC BAA-1160 / DSM 100696 / MI-1) (Desulfotomaculum reducens): ribH (A4J6A4)
- Desulforapulum autotrophicum (strain ATCC 43914 / DSM 3382 / VKM B-1955 / HRM2) (Desulfobacterium autotrophicum): ribH (C0QKW7)
- Desulforudis audaxviator (strain MP104C): ribH (B1I2D4)
- Desulfosudis oleivorans (strain DSM 6200 / JCM 39069 / Hxd3) (Desulfococcus oleovorans): ribH (A8ZTU7)
- Desulfotalea psychrophila (strain LSv54 / DSM 12343): ribH (Q6AP94)
- Desulfovibrio desulfuricans (strain ATCC 27774 / DSM 6949 / MB): ribH (B8J193)
- Ectopseudomonas mendocina (strain ymp) (Pseudomonas mendocina): ribH (A4XZ35)
- Edwardsiella ictaluri (strain 93-146): ribH (C5BCH5)
- Endomicrobium trichonymphae: ribH (B1H0H9)
- Enterobacter sp. (strain 638): ribH (A4W787)
- Erwinia tasmaniensis (strain DSM 17950 / CFBP 7177 / CIP 109463 / NCPPB 4357 / Et1/99): ribH (B2VHS9)
- Erythrobacter litoralis (strain HTCC2594): ribH (Q2NAP7)
- Escherichia coli (strain 55989 / EAEC): ribH (B7L649)
- Escherichia coli (strain ATCC 8739 / DSM 1576 / NBRC 3972 / NCIMB 8545 / WDCM 00012 / Crooks): ribH (B1J034)
- Escherichia coli (strain K12 / DH10B): ribH (B1XF03)
- Escherichia coli (strain K12 / MC4100 / BW2952): ribH (C4ZTH2)
- Escherichia coli (strain K12): ribE (P61714)
- Escherichia coli (strain SE11): ribH (B6HZL6)
- Escherichia coli (strain SMS-3-5 / SECEC): ribH (B1LJG5)
- Escherichia coli O127:H6 (strain E2348/69 / EPEC): ribH (B7UJN8)
- Escherichia coli O139:H28 (strain E24377A / ETEC): ribH (A7ZIG8)
- Escherichia coli O157:H7: ribH (P61717)
- Escherichia coli O157:H7 (strain EC4115 / EHEC): ribH (B5Z3R9)
- Escherichia coli O17:K52:H18 (strain UMN026 / ExPEC): ribH (B7N8W7)
- Escherichia coli O45:K1 (strain S88 / ExPEC): ribH (B7MD73)
- Escherichia coli O6:H1 (strain CFT073 / ATCC 700928 / UPEC): ribH (P61715)
- Escherichia coli O6:K15:H31 (strain 536 / UPEC): ribH (Q0TKM6)
- Escherichia coli O7:K1 (strain IAI39 / ExPEC): ribH (B7NJ82)
- Escherichia coli O8 (strain IAI1): ribH (B7M3Q4)
- Escherichia coli O81 (strain ED1a): ribH (B7MQD0)
- Escherichia coli O9:H4 (strain HS): ribH (A7ZX67)
- Escherichia fergusonii (strain ATCC 35469 / DSM 13698 / CCUG 18766 / IAM 14443 / JCM 21226 / LMG 7866 / NBRC 102419 / NCTC 12128 / CDC 0568-73): ribH (B7LMH2)
- Exiguobacterium artemiae (strain DSM 17290 / CCUG 55495 / CIP 109462 / JCM 13490 / 255-15) (Exiguobacterium sibiricum): ribH (B1YEJ3)
- Flavobacterium johnsoniae (strain ATCC 17061 / DSM 2064 / JCM 8514 / BCRC 14874 / CCUG 350202 / NBRC 14942 / NCIMB 11054 / UW101) (Cytophaga johnsonae): ribH (A5FNH3)
- Flavobacterium psychrophilum (strain ATCC 49511 / DSM 21280 / CIP 103535 / JIP02/86): ribH (A6H143)
- Frankia casuarinae (strain DSM 45818 / CECT 9043 / HFP020203 / CcI3): ribH (Q2J850)
- Fusobacterium nucleatum subsp. nucleatum (strain ATCC 25586 / DSM 15643 / BCRC 10681 / CIP 101130 / JCM 8532 / KCTC 2640 / LMG 13131 / VPI 4355): ribH (Q8RIR4)
- Gemmatimonas aurantiaca (strain DSM 14586 / JCM 11422 / NBRC 100505 / T-27): ribH (C1A8F6)
- Geobacillus kaustophilus (strain HTA426): ribH (Q5KXK7)
- Geobacillus sp. (strain WCH70): ribH (C5D3M9)
- Geobacillus thermodenitrificans (strain NG80-2): ribH (A4IQG7)
- Geobacter metallireducens (strain ATCC 53774 / DSM 7210 / GS-15): ribH (Q39V66)
- Geobacter sp. (strain M21): ribH (C6E3M5)
- Geobacter sulfurreducens (strain ATCC 51573 / DSM 12127 / PCA): ribH (P61723)
- Geotalea daltonii (strain DSM 22248 / JCM 15807 / FRC-32) (Geobacter daltonii): ribH (B9M1E6)
- Geotalea uraniireducens (strain Rf4) (Geobacter uraniireducens): ribH (A5G3J9)
- Glaesserella parasuis serovar 5 (strain SH0165) (Haemophilus parasuis): ribH (B8F5Z8)
- Gloeobacter violaceus (strain ATCC 29082 / PCC 7421): ribH (Q7NLS9)
- Haemophilus ducreyi (strain 35000HP / ATCC 700724): ribH (Q7VM44)
- Haemophilus influenzae (strain 86-028NP): ribH (Q4QKN2)
- Haemophilus influenzae (strain ATCC 51907 / DSM 11121 / KW20 / Rd): ribH (P45149)
- Haemophilus influenzae (strain PittEE): ribH (A5UCB8)
- Haemophilus influenzae (strain PittGG): ribH (A5UF15)
- Hahella chejuensis (strain KCTC 2396): ribH (Q2S9R9)
- Halalkalibacterium halodurans (strain ATCC BAA-125 / DSM 18197 / FERM 7344 / JCM 9153 / C-125) (Bacillus halodurans): ribH (Q9KCL4)
- Halobacterium salinarum (strain ATCC 29341 / DSM 671 / R1): ribH (B0R3T7)
- Halobacterium salinarum (strain ATCC 700922 / JCM 11081 / NRC-1) (Halobacterium halobium): ribH (Q9HRM5)
- Halorhodospira halophila (strain DSM 244 / SL1) (Ectothiorhodospira halophila (strain DSM 244 / SL1)): ribH (A1WVG1)
- Halorubrum lacusprofundi (strain ATCC 49239 / DSM 5036 / JCM 8891 / ACAM 34): ribH (B9LUV3)
- Helicobacter acinonychis (strain Sheeba): ribH (Q17Z25)
- Helicobacter hepaticus (strain ATCC 51449 / 3B1): ribH (Q7VK54)
- Helicobacter pylori (strain ATCC 700392 / 26695) (Campylobacter pylori): ribH (O24854)
- Helicobacter pylori (strain DSM 105292 / G27): ribH (B5Z6D8)
- Helicobacter pylori (strain HPAG1): ribH (Q1CVF3)
- Helicobacter pylori (strain J99 / ATCC 700824) (Campylobacter pylori J99): ribH (Q9ZN56)
- Helicobacter pylori (strain P12): ribH (B6JPA1)
- Helicobacter pylori (strain Shi470): ribH (B2UW06)
- Herpetosiphon aurantiacus (strain ATCC 23779 / DSM 785 / 114-95): ribH (A9B4R4)
- Histophilus somni (strain 129Pt) (Haemophilus somnus): ribH (Q0I3N6)
- Histophilus somni (strain 2336) (Haemophilus somnus): ribH (B0UU22)
- Hydrogenovibrio crunogenus (strain DSM 25203 / XCL-2) (Thiomicrospira crunogena): ribH (Q31FT1)
- Idiomarina loihiensis (strain ATCC BAA-735 / DSM 15497 / L2-TR): ribH (Q5QVF0)
- Jannaschia sp. (strain CCS1): ribH (Q28LT2)
- Kineococcus radiotolerans (strain ATCC BAA-149 / DSM 14245 / SRS30216): ribH (A6WCA2)
- Klebsiella pneumoniae subsp. pneumoniae (strain ATCC 700721 / MGH 78578): ribH (A6T5E8)
- Klebsiella variicola (strain 342) (Klebsiella pneumoniae): ribH (B5Y0X6)
- Kocuria rhizophila (strain ATCC 9341 / DSM 348 / NBRC 103217 / DC2201): ribH (B2GGU6)
- Kosmotoga olearia (strain ATCC BAA-1733 / DSM 21960 / TBF 19.5.1): ribH (C5CJ15)
- Lactiplantibacillus plantarum (strain ATCC BAA-793 / NCIMB 8826 / WCFS1) (Lactobacillus plantarum): ribH (Q88X16)
- Lactococcus lactis subsp. cremoris (strain MG1363): ribH (A2RLD8)
- Lactococcus lactis subsp. lactis (strain IL1403) (Streptococcus lactis): ribH (Q9CGU6)
- Laribacter hongkongensis (strain HLHK9): ribH (C1DB32)
- Lawsonia intracellularis (strain PHE/MN1-00): ribH (Q1MS15)
- Leifsonia xyli subsp. xyli (strain CTCB07): ribH (Q6AGR7)
- Leptospira biflexa serovar Patoc (strain Patoc 1 / ATCC 23582 / Paris): ribH (B0ST02)
- Leptospira biflexa serovar Patoc (strain Patoc 1 / Ames): ribH (B0SB77)
- Leptospira borgpetersenii serovar Hardjo-bovis (strain JB197): ribH (Q04Q79)
- Leptospira borgpetersenii serovar Hardjo-bovis (strain L550): ribH (Q054N5)
- Leptospira interrogans serogroup Icterohaemorrhagiae serovar Lai (strain 56601): ribH (Q8F8T9)
- Leptospira interrogans serogroup Icterohaemorrhagiae serovar copenhageni (strain Fiocruz L1-130): ribH (P61724)
- Leptothrix cholodnii (strain ATCC 51168 / LMG 8142 / SP-6) (Leptothrix discophora (strain SP-6)): ribH (B1XYF6)
- Leuconostoc citreum (strain KM20): ribH (B1MYJ5)
- Leuconostoc mesenteroides subsp. mesenteroides (strain ATCC 8293 / DSM 20343 / BCRC 11652 / CCM 1803 / JCM 6124 / NCDO 523 / NBRC 100496 / NCIMB 8023 / NCTC 12954 / NRRL B-1118 / 37Y): ribH (Q03XY9)
- Levilactobacillus brevis (strain ATCC 367 / BCRC 12310 / CIP 105137 / JCM 1170 / LMG 11437 / NCIMB 947 / NCTC 947) (Lactobacillus brevis): ribH (Q03PZ7)
- Limosilactobacillus reuteri (strain DSM 20016) (Lactobacillus reuteri): ribH (A5VJX0)
- Limosilactobacillus reuteri subsp. reuteri (strain JCM 1112) (Lactobacillus reuteri): ribH (B2G7B1)
- Macrococcoides caseolyticum (strain JCSC5402) (Macrococcus caseolyticus): ribH (B9E7J1)
- Magnetococcus marinus (strain ATCC BAA-1437 / JCM 17883 / MC-1): ribH (A0L3Z9)
- Mannheimia succiniciproducens (strain KCTC 0769BP / MBEL55E): ribH (Q65TX7)
- Maridesulfovibrio salexigens (strain ATCC 14822 / DSM 2638 / NCIMB 8403 / VKM B-1763) (Desulfovibrio salexigens): ribH (C6BYC7)
- Mesorhizobium japonicum (strain LMG 29417 / CECT 9101 / MAFF 303099) (Mesorhizobium loti (strain MAFF 303099)): ribH1 (Q983B0), ribH2 (Q986N2)
